MNXR150276: reaction in the MetaNetX namespace

Reaction: (S)-coclaurine = (S)-6-O-methylnorlaudanosoline
Not balanced or not checked.
Compounds:
- (S)-coclaurine (MNXM1370976; chebi:57581), C17H20NO3, charge 1, SMILES COC1=C(O)C=C2C(=C1)CC[NH2+][C@H]2CC1=CC=C(O)C=C1
- (S)-6-O-methylnorlaudanosoline (MNXM2340; chebi:27460), C17H19NO4, charge 0, SMILES COC1=C(O)C=C2C(=C1)CCN[C@H]2CC1=CC(O)=C(O)C=C1

The same reaction in each source database:
- KEGG R08456: (S)-Coclaurine <=> (S)-6-O-Methylnorlaudanosoline
